ι-carrageenan degradation

Organisms with evidence: Zobellia galactanivorans
Source: MetaCyc

Identifier: PWY-6822
Synonyms: ι-carrageenan degradation
Pathway class: Carrageenan Degradation
Expected taxonomic range: Bacteria

Reactions in order:
1. ι-carrageenose + H2O => ι-neocarratetraose sulfate + ι-neocarrahexaose sulfate (EC 3.2.1.157; 3.2.1.157-RXN)
   enzyme: ι-carrageenase [Zobellia galactanivorans], encoded by cgiA (zobellia_4265)

Genes (1): cgiA
